UMP biosynthesis via de novo pathway in Haemophilus influenzae (strain 86-028NP)

Class: Pyrimidine metabolism

Sub-pathway: orotate from (S)-dihydroorotate (quinone route)
Step 1 of 1: Dihydroorotate dehydrogenase (quinone), gene pyrD (NTHI1745), UniProt Q4QKB5, EC 1.3.5.2
  (S)-dihydroorotate + a quinone = orotate + a quinol [RHEA:30187]
  Cofactors: FMN
  Location: Cell membrane; Peripheral membrane protein
  Evidence for the pathway: by sequence model

Sub-pathway: UMP from orotate
Step 1 of 2: Orotate phosphoribosyltransferase, gene pyrE (NTHI0380), UniProt Q4QNR7, EC 2.4.2.10
  orotidine 5'-phosphate + diphosphate = orotate + 5-phospho-alpha-D-ribose 1-diphosphate [RHEA:10380]
  Cofactors: Mg(2+)
  Evidence for the pathway: by sequence model
Step 2 of 2: Orotidine 5'-phosphate decarboxylase, gene pyrF (NTHI1944), UniProt Q4QJV1, EC 4.1.1.23
  orotidine 5'-phosphate + H(+) = UMP + CO2 [RHEA:11596]
  Function: Catalyzes the decarboxylation of orotidine 5'-monophosphate (OMP) to uridine 5'-monophosphate (UMP).
  Evidence for the pathway: by sequence model
